Ldhc: innate immunity interactions
Curated in InnateDB. Organism: Mus musculus.

Ldhc interacts with Irf8 (physical association; Ldhc dna). chromatin immunoprecipitation array, macrophage, ascites, PMID 21731497